INS: pathway-derived functional interactions
Reactome functional interaction network. Organism: Homo sapiens.

- INS acts on [activation, inhibition, same complex, shared input] PTPN1.
- INS acts on [activation, inhibition] PTPN2.
- INS acts on [activation, same complex, same reaction, shared input] GRB10.
- INS acts on [activation] AKT2, CAV1, CBL, HRAS, PIK3CA, PIK3R1, PPP1CC, PPP1R3A, PRKCI, PRKCZ, SGK1, SH2B2, SORBS1.
- INS acts on and is inhibited (-) by [activation, inhibition, shared input] INPP5D.
- INS acts on and is inhibited (-) by [activation, inhibition] AKT1.
- INS inhibits (-) [inhibition, same complex, shared input] IRS2, SOS1.
- INS inhibits (-) [inhibition] FOXO1, FOXO3, FOXO4, FOXO6, GHRL, PPARGC1A.
- INS inhibits (-) and is acted on by [activation, inhibition] FOXA2, IGF1, NF1, NR3C1.
- INS is acted on by [activation] CLTRN, PTPRA, RPS6KB1.
- INS is acted on by [catalysis, shared input] P4HB, STX1A, VAMP2.
- INS is acted on by [catalysis] CPE, KIF5B, MYO5A, MYRIP, PCSK1, PCSK2, RAB27A.
- INS is acted on by [expression control] ATF2, CREB1, POU2F1, USF1, USF2.
- INS is functionally linked, without direction, to [activation, inhibition, same complex, shared input] GRB2, IRS1.
- INS is functionally linked, without direction, to [activation, inhibition] DOK1.
- INS is functionally linked, without direction, to [same complex, same reaction, shared input] INSR.
- INS is functionally linked, without direction, to [same complex, shared input] ACTR10, ACTR1A, ANK1, ANK2, ANK3, ARCN1, ARF4, ARFGAP1, ARFGAP2, ARFGAP3, BET1, BET1L, CAPZA1, CAPZA2, CAPZA3, CAPZB, COG1, COG2, COG3, COG4, COG5, COG6, COG7, COG8, COPA, COPB1, COPB2, COPE, COPG1, COPG2, COPZ1, COPZ2, CSK, DCTN1, DCTN2, DCTN3, DCTN4, DCTN5, DCTN6, DYNC1H1, DYNC1I1, DYNC1I2, DYNC1LI1, DYNC1LI2, DYNLL1, DYNLL2, GBF1, GOLGA2, GOLGB1, GORASP1, GOSR1, GOSR2, GRB14, NCK2, PDPK1, PTPN11, RAB1B, SPTA1, SPTAN1, SPTB, SPTBN1, SPTBN2, SPTBN4, SPTBN5, STX5, TMED10, TMED2, TMED3, TMED7, TMED9, TMEM115, USO1, YKT6.
- INS is functionally linked, without direction, to [same reaction] GCG, GH1, LEP, NOX4.
- INS is functionally linked, without direction, to [shared input] SNAP25, STXBP1, SYT5.
- INS is inhibited by (-) [activation, inhibition, same complex, same reaction, shared input] SHC1.